OptFlux repository model iYali4: Glycerophospholipid metabolism
Organism: Yarrowia lipolytica CLIB122
44 reactions and 28 genes.

1. ethanolamine kinase, EC 2.7.1.82
   ATP_C10H16N5O13P3 + ethanolamine_C2H7NO => H+_p+1 + ADP_C10H15N5O10P2 + O-phosphoethanolamine_C2H7NO4P  (cytoplasm)
   Genes: YALI0E16907g

2. choline phosphate cytididyltransferase, EC 2.7.7.15
   H+_p+1 + choline phosphate_C5H14NO4P + CTP_C9H16N3O14P3 => diphosphate_H4O7P2 + CDP-choline_C14H26N4O11P2  (cytoplasm)
   Genes: YALI0D18271g

3. glycerol-3-phosphate dehydrogenase (NAD), EC 1.1.1.8
   H+_p+1 + NADH_C21H29N7O14P2 + dihydroxyacetone phosphate_C3H5O6P => NAD_C21H27N7O14P2 + glycerol 3-phosphate_C3H9O6P  (cytoplasm)
   Genes: YALI0B02948g

4. phosphoethanolamine cytidyltransferase, EC 2.7.7.14
   H+_p+1 + CTP_C9H16N3O14P3 + O-phosphoethanolamine_C2H7NO4P => diphosphate_H4O7P2 + CDP-ethanolamine_C11H20N4O11P2  (cytoplasm)
   Genes: YALI0C06303g

5. glycerol-3-phosphate/dihydroxyacetone phosphate acyltransferase, EC 2.3.1.42
   acyl-CoA + dihydroxyacetone phosphate_C3H5O6P => coenzyme A_C21H36N7O16P3S + acylglycerone phosphate  (endoplasmic reticulum membrane)
   Genes: YALI0C00209g

6. glycerol-3-phosphate/dihydroxyacetone phosphate acyltransferase, EC 2.3.1.42
   acyl-CoA + dihydroxyacetone phosphate_C3H5O6P => acylglycerone phosphate + coenzyme A_C21H36N7O16P3S  (lipid particle)
   Genes: YALI0C00209g

7. acyldihydroxyacetonephosphate reductase
   acylglycerone phosphate + H+_p+1 + NADPH_C21H30N7O17P3 <=> 1-acyl-sn-glycerol 3-phosphate + NADP(+)_C21H28N7O17P3  (lipid particle)

8. glycerol-3-phosphate/dihydroxyacetone phosphate acyltransferase, EC 2.3.1.15
   acyl-CoA + glycerol 3-phosphate_C3H9O6P => coenzyme A_C21H36N7O16P3S + 1-acyl-sn-glycerol 3-phosphate  (endoplasmic reticulum membrane)
   Genes: YALI0C00209g Closed in the default model.

9. glycerophosphodiester phosphodiesterase (glycerophosphocholine), EC 3.1.4.46
   H2O_H2O + sn-glycero-3-phosphocholine_C8H21NO6P => H+_p+1 + choline_C5H14NO + glycerol 3-phosphate_C3H9O6P  (cytoplasm)
   Genes: YALI0E32791g

10. choline kinase, EC 2.7.1.32
   ATP_C10H16N5O13P3 + choline_C5H14NO => H+_p+1 + ADP_C10H15N5O10P2 + choline phosphate_C5H14NO4P  (cytoplasm)
   Genes: YALI0E16907g

11. phosphatidylserine decarboxylase, EC 4.1.1.65
   H+_p+1 + phosphatidyl-L-serine_C8H11NO10PR2 => carbon dioxide_CO2 + phosphatidylethanolamine_C7H12NO8PR2  (Golgi membrane)
   Genes: YALI0D03480g

12. phosphatidylserine decarboxylase, EC 4.1.1.65
   H+_p+1 + phosphatidyl-L-serine_C8H11NO10PR2 => carbon dioxide_CO2 + phosphatidylethanolamine_C7H12NO8PR2  (vacuolar membrane)
   Genes: YALI0D03480g

13. choline/ethanolaminephosphotransferase, EC 2.7.8.1
   CDP-ethanolamine_C11H20N4O11P2 + diglyceride => H+_p+1 + CMP_C9H14N3O8P + phosphatidylethanolamine_C7H12NO8PR2  (endoplasmic reticulum membrane)
   Genes: YALI0C10989g Closed in the default model.

14. PE diacylglycerol acyltransferase
   phosphatidylethanolamine_C7H12NO8PR2 + diglyceride <=> triglyceride + 1-acylglycerophosphoethanolamine  (endoplasmic reticulum membrane)
   Genes: YALI0E16797g

15. phosphatidylethanolamine methyltransferase, EC 2.1.1.17
   S-adenosyl-L-methionine_C15H22N6O5S + phosphatidylethanolamine_C7H12NO8PR2 => H+_p+1 + S-adenosyl-L-homocysteine_C14H20N6O5S + phosphatidyl-N-methylethanolamine  (endoplasmic reticulum membrane)
   Genes: YALI0E06061g

16. phospholipid methyltransferase, EC 2.1.1.71
   S-adenosyl-L-methionine_C15H22N6O5S + phosphatidyl-N-methylethanolamine => H+_p+1 + S-adenosyl-L-homocysteine_C14H20N6O5S + phosphatidyl-N,N-dimethylethanolamine_C8H11NO10PR2  (endoplasmic reticulum membrane)
   Genes: YALI0E12441g

17. phospholipid methyltransferase, EC 2.1.1.71
   S-adenosyl-L-methionine_C15H22N6O5S + phosphatidyl-N,N-dimethylethanolamine_C8H11NO10PR2 => H+_p+1 + S-adenosyl-L-homocysteine_C14H20N6O5S + phosphatidylcholine_C10H18NO8PR2  (endoplasmic reticulum membrane)
   Genes: YALI0E12441g

18. PC phospholipase B, EC 3.1.1.5
   H2O_H2O + phosphatidylcholine_C10H18NO8PR2 => H+_p+1 + 1-acylglycerophosphocholine_C9H20NO7PR + fatty acid  (endoplasmic reticulum membrane)
   Genes: YALI0B11044g

19. LPC phospholipase B, EC 3.1.1.5
   H2O_H2O + 1-acylglycerophosphocholine_C9H20NO7PR => H+_p+1 + sn-glycero-3-phosphocholine_C8H21NO6P + fatty acid  (endoplasmic reticulum membrane)
   Genes: YALI0B11044g

20. CDP-diacylglycerol synthase, EC 2.7.7.41
   CTP_C9H16N3O14P3 + H+_p+1 + phosphatidate <=> CDP-diacylglycerol + diphosphate_H4O7P2  (endoplasmic reticulum membrane)
   Genes: YALI0E14443g

21. phosphatidylinositol synthase, EC 2.7.8.11
   CDP-diacylglycerol + myo-inositol_C6H12O6 => H+_p+1 + CMP_C9H14N3O8P + 1-phosphatidyl-1D-myo-inositol  (endoplasmic reticulum membrane)
   Genes: YALI0F20328g

22. PS synthase, EC 2.7.8.8
   CDP-diacylglycerol + L-serine_C3H7NO3 => H+_p+1 + CMP_C9H14N3O8P + phosphatidyl-L-serine_C8H11NO10PR2  (endoplasmic reticulum membrane)
   Genes: YALI0D08514g

23. cholinephosphotransferase, EC 2.7.8.2
   CDP-choline_C14H26N4O11P2 + diglyceride => H+_p+1 + CMP_C9H14N3O8P + phosphatidylcholine_C10H18NO8PR2  (endoplasmic reticulum membrane)
   Genes: YALI0C10989g Closed in the default model.

24. PC phospholipase B
   H2O_H2O + phosphatidylcholine_C10H18NO8PR2 => H+_p+1 + 1-acylglycerophosphocholine_C9H20NO7PR + fatty acid  (cell envelope)
   Genes: YALI0E16060g or YALI0D08206g or YALI0B01771g or YALI0E22462g

25. LPC phospholipase B
   H2O_H2O + 1-acylglycerophosphocholine_C9H20NO7PR => H+_p+1 + sn-glycero-3-phosphocholine_C8H21NO6P + fatty acid  (cell envelope)
   Genes: YALI0E16060g or YALI0D08206g or YALI0B01771g or YALI0E22462g

26. PE phospholipase B
   H2O_H2O + phosphatidylethanolamine_C7H12NO8PR2 => H+_p+1 + fatty acid + 1-acylglycerophosphoethanolamine  (cell envelope)
   Genes: YALI0E16060g or YALI0D08206g or YALI0B01771g or YALI0E22462g

27. LPE phospholipase B
   H2O_H2O + 1-acylglycerophosphoethanolamine => H+_p+1 + fatty acid + sn-glycero-3-phosphoethanolamine  (cell envelope)
   Genes: YALI0E16060g or YALI0D08206g or YALI0B01771g or YALI0E22462g

28. PS phospholipase B
   H2O_H2O + phosphatidyl-L-serine_C8H11NO10PR2 => H+_p+1 + fatty acid + 1-acylglycerophosphoserine  (cell envelope)
   Genes: YALI0E16060g or YALI0D08206g or YALI0B01771g or YALI0E22462g

29. LPS phospholipase B
   H2O_H2O + 1-acylglycerophosphoserine => H+_p+1 + fatty acid + sn-glycero-3-phosphoserine  (cell envelope)
   Genes: YALI0E16060g or YALI0D08206g or YALI0B01771g or YALI0E22462g

30. LPI phospholipase B
   H2O_H2O + 1-acylglycerophosphoinositol => H+_p+1 + 1-(sn-glycero-3-phospho)-1D-myo-inositol_C9H18O11P + fatty acid  (cell envelope)
   Genes: YALI0E16060g or YALI0D08206g or YALI0B01771g or YALI0E22462g

31. PC phospholipase D, EC 3.1.4.4
   H2O_H2O + phosphatidylcholine_C10H18NO8PR2 => H+_p+1 + choline_C5H14NO + phosphatidate  (cell envelope)
   Genes: YALI0E18898g

32. phospholipase D
   H2O_H2O + phosphatidylcholine_C10H18NO8PR2 => H+_p+1 + choline_C5H14NO + phosphatidate  (cell envelope)
   Genes: YALI0E18898g

33. CDP-diacylglycerol synthase, EC 2.7.7.41
   CTP_C9H16N3O14P3 + H+_p+1 + phosphatidate <=> CDP-diacylglycerol + diphosphate_H4O7P2  (mitochondrial membrane)
   Genes: YALI0E14443g

34. cardiolipin synthase, EC 2.7.8.-
   CDP-diacylglycerol + phosphatidylglycerol => H+_p+1 + CMP_C9H14N3O8P + cardiolipin  (mitochondrial membrane)
   Genes: YALI0F23837g

35. CL phospholipase
   H2O_H2O + cardiolipin => H+_p+1 + monolysocardiolipin + fatty acid  (mitochondrial membrane)
   Genes: YALI0D17842g

36. MLCL:PC acyltransferase
   phosphatidylcholine_C10H18NO8PR2 + monolysocardiolipin <=> 1-acylglycerophosphocholine_C9H20NO7PR + cardiolipin  (mitochondrial membrane)
   Genes: YALI0C14036g

37. lysophosphatidylcholine acyltransferase, EC 2.3.1.23
   1-acylglycerophosphocholine_C9H20NO7PR + acyl-CoA => phosphatidylcholine_C10H18NO8PR2 + coenzyme A_C21H36N7O16P3S  (mitochondrial membrane)

38. lysoPC acyltransferase, mitochondrial membrane
   1-acylglycerophosphocholine_C9H20NO7PR + acyl-CoA => phosphatidylcholine_C10H18NO8PR2 + coenzyme A_C21H36N7O16P3S  (mitochondrial membrane)

39. phosphatidylserine decarboxylase, EC 4.1.1.65
   H+_p+1 + phosphatidyl-L-serine_C8H11NO10PR2 => carbon dioxide_CO2 + phosphatidylethanolamine_C7H12NO8PR2  (mitochondrial membrane)
   Genes: YALI0D21604g

40. phosphatidylglycerolphosphate synthase, EC 2.7.8.5
   CDP-diacylglycerol + glycerol 3-phosphate_C3H9O6P => H+_p+1 + CMP_C9H14N3O8P + 3-(3-sn-phosphatidyl)-sn-glycerol 1-phosphate  (mitochondrial membrane)
   Genes: YALI0E14102g

41. PGP phosphatase
   H2O_H2O + 3-(3-sn-phosphatidyl)-sn-glycerol 1-phosphate => phosphate_H3O4P + phosphatidylglycerol  (mitochondrial membrane)
   Genes: YALI0A14157g

42. PG phospholipase C, EC 3.1.4.2
   H2O_H2O + phosphatidylglycerol => H+_p+1 + glycerol 3-phosphate_C3H9O6P + diglyceride  (mitochondrial membrane)
   Genes: YALI0F08217g

43. glycerol-3-phosphate dehydrogenase (fad), EC 1.1.5.3
   FAD_C27H33N9O15P2 + glycerol 3-phosphate_C3H9O6P => dihydroxyacetone phosphate_C3H5O6P + FADH2_C27H35N9O15P2  (mitochondrion)
   Genes: YALI0B13970g

44. glycerol-3-phosphate dehydrogenase (NAD), EC 1.1.1.8
   H+_p+1 + NADH_C21H29N7O14P2 + dihydroxyacetone phosphate_C3H5O6P => NAD_C21H27N7O14P2 + glycerol 3-phosphate_C3H9O6P  (mitochondrion)
   Genes: YALI0B02948g

Genes: YALI0E14443g, YALI0E16907g, YALI0D18271g, YALI0B13970g, YALI0B02948g, YALI0C00209g, YALI0E32791g, YALI0D21604g, YALI0D03480g, YALI0C06303g, YALI0F23837g, YALI0A14157g, YALI0D17842g, YALI0C14036g, YALI0C10989g, YALI0E16797g, YALI0B11044g, YALI0E16060g, YALI0D08206g, YALI0B01771g, YALI0E22462g, YALI0F08217g, YALI0E18898g, YALI0E06061g, YALI0E14102g, YALI0F20328g, YALI0D08514g, YALI0E12441g